Pathway: iron-sulfur cluster biosynthesis
Organism: Photobacterium profundum (strain SS9)

Class: Cofactor biosynthesis

Member: Cysteine desulfurase IscS, gene iscS (PBPRA0750), UniProt Q6LU62, EC 2.8.1.7
  (sulfur carrier)-H + L-cysteine = (sulfur carrier)-SH + L-alanine [RHEA:43892]
  Cofactors: pyridoxal 5'-phosphate
  Location: Cytoplasm
  Function: Master enzyme that delivers sulfur to a number of partners involved in Fe-S cluster assembly, tRNA modification or cofactor biosynthesis. Catalyzes the removal of elemental sulfur atoms from cysteine to produce alanine. Functions as a sulfur delivery protein for Fe-S cluster synthesis onto IscU, an Fe-S scaffold assembly protein, as well as other S acceptor proteins.
  Evidence for the pathway: by sequence model
